Organism: Homo sapiens
Assembly: Heterotrimer

Components:
peptide antigen (CHEBI:166824), 1 copy
HLA-B (HLA class I histocompatibility antigen, B alpha chain, UniProt P01889), 1 copy
B2M (Beta-2-microglobulin, UniProt P61769), 1 copy

Reactome: R-HSA-167755
PDB structures: 1AGB, 1AGD, 1AGE, 1CG9, 1E28, 1E27, 1HSA, 1JGE, 1JGD, 1AGF, 1AGC, 1K5N, 1M6O, 1N2R, 1OF2, 1M05, 1SYS, 1OGT, 1SYV, 1UXS, 1XH3, 1W0W, 1W0V, 1XR9, 1XR8, 1UXW, 2AXF, 2A83, 1ZSD, 1ZHL, 2AXG, 1ZHK, 2BSR, 2BST, 2BVP, 2BVO, 2BSS, 2BVQ, 2HJL, 2H6P, 2RFX, 2NW3, 2YPK, 3B3I, 3BP4, 3BW9, 3BWA, 3D18, 3KPL, 3DX6, 3HCV, 3DX8, 3DX7, 3KPM, 3DTX, 1A1N, 1A1O, 1A9B, 1A9E, 3KPN, 3CZF, 3C9N, 3BP7, 3B6S, 3KPO, 5XOS, 5WMR, 5WMQ, 5WMP, 5WMO, 3L3I, 3L3G, 3L3D, 3KWW, 3KPQ, 3KPP, 3LKP, 3LKO, 3LKN, 3L3K, 3L3J, 3LV3, 3LN5, 3LN4, 3LKS, 3LKR, 3LKQ, 3SKO, 3SKM, 3SPV, 6BXQ, 6BXP, 6AT5, 5WMN, 6D29, 3VFV, 3VFU, 3VFT, 3VFS, 3VCL, 3UPR, 3X12, 3X11, 3W39, 3VRJ, 3VRI, 3VFW, 4JQX, 4JQV, 4G9D, 4G8I, 3X14, 3X13, 4O2C, 4LNR, 4O2E, 6D2T, 6D2B, 4QRQ, 4PRN, 4O2F, 4PR5, 4QRS, 6MT6, 6MT5, 6MT4, 6MT3, 6D2R, 4U1K, 4U1J, 4U1I, 4U1H, 4QRU, 4QRT, 5DEF, 4XXC, 4U1S, 4U1N, 4U1M, 4U1L, 5IB1, 5EO1, 5EO0, 5IB3, 5IB2, 5DEG, 5IB4, 6P2C, 6P27, 6P23, 6MTL, 5IND, 5INC, 5IM7, 5IEK, 5IB5, 5IEH, 5V5L, 5U98, 5TXS, 5T6Y, 5T6X, 5T6W, 5VWF, 5VWD, 5VUF, 5VUE, 5VUD, 5V5M, 5VWH, 6PYJ, 6P2S, 6P2F, 6PYL, 5VWJ, 6PYV, 5VZ5, 6UJ8, 6UJ7, 6PZ5, 6PYW, 7LFZ, 7S79, 7RZJ, 7RZD, 7LGT, 7LGD, 7LG0, 7S7F, 7S7E, 7S7D, 7S8A, 7S8E, 8TUB, 8TUH
Evidence: physical interaction evidence used in manual assertion (ECO:0000353); wwpdb:1A1M
References: PMID 9892618, PMID 34176210

Complex: Classical MHC Ia complex, HLA-B-B2M
Complex Portal accession: CPX-26560

Antigen-presenting major histocompatibility complex which presents the bound peptide antigen to CD8+ cytotoxic T-lymphocytes. The complex assembles in the endoplasmic reticulum and is transported to the cell surface. Presents primarily viral and tumor-derived peptides. SpecificHLA-B alleles with protection against infection severity or susceptibility to autoimmunity and hypersensitivity.

Properties: Two membrane-distal domains (alpha-1 and alpha-2) form a groove that binds to a peptide of 8-11 amino acids. B2M stabilizes the conformational orientation of the peptide binding groove associating with a third domain (alpha-3) and restricts the peptide length in the groove. Polymorphism of the MHC proteins results in different peptide-binding grooves that recognize unique peptides owing to variations in the anchor residues to which peptides dock. HLA-B is probably the most polymorphic gene of the human genome.

Gene Ontology: antigen processing and presentation of exogenous peptide antigen via MHC class Ib (GO:0002477); regulation of natural killer cell mediated immunity (GO:0002715); MHC class I receptor activity (GO:0032393); MHC class Ib protein complex (GO:0032398)